SMAD6: innate immunity interactions
Curated in InnateDB. Organism: Homo sapiens.

SMAD6 interacts with ELAVL1 (physical association; SMAD6 rna). anti bait coimmunoprecipitation, epithelial cell, cervical cancer cell line, PMID 19322201
SMAD6 interacts with ITCH (physical association). anti tag coimmunoprecipitation, kidney cell line, PMID 15946939; affinity chromatography technology, PMID 24850914
SMAD6 interacts with PELI1 (physical association). anti tag coimmunoprecipitation, epithelial cell, embryonic kidney cell line, PMID 16951688; two hybrid, PMID 16951688; affinity chromatography technology, PMID 16951688
SMAD6 physically interacts with MAP3K7 (physical interaction). anti tag coimmunoprecipitation, adrenal medulla cell, pheochromocytoma cell line, PMID 11737269; anti tag coimmunoprecipitation, fibroblast, kidney, PMID 10748100; coimmunoprecipitation, kidney cell line, PMID 11737269
SMAD6 physically interacts with Map3k7 (physical interaction). coimmunoprecipitation, hybridoma cell line, PMID 10748100
TAB1 physically interacts with SMAD6 (physical interaction). anti tag coimmunoprecipitation, kidney cell line, PMID 11737269; coimmunoprecipitation, epithelial cell, embryonic kidney cell line, PMID 11737269